BIRC3 (baculoviral IAP repeat containing 3)
Signalling relations curated in SPIKE. Organism: Homo sapiens.

- Member of: IAP-fam (family); BIRC (family)
- Upstream: DIABLO inhibits (-) BIRC3 by physical interaction [Verhagen 2000, PMID 10929712]
- Upstream: HTRA2 inhibits (-) BIRC3 by physical interaction [Suzuki 2001, PMID 11583623]
- Upstream: EIF2AK3 activates (+) BIRC3 by indirect. Translational regulation by e2f alph sununit phosphrylation, that is in the oposite direction of the general inhibition of translation caused by this specific phosphorylation. [Hamanaka 2009, PMID 19029953]
- Upstream: TP53 inhibits (-) BIRC3 by transcription regulation. 'HIAP1/BIRC3 was identified as a p53 repressed gene in hypoxia-treated cells. The HIAP1/BIRC3 protein was shown to inhibit apoptosis by interfering with caspase activation at the apoptosome; its displacement resulted in caspase 3 activation and release from the complex.33 HIAP1/BIRC3 inhibits caspase 8-dependent TRAIL/Apo2L-induced apoptosis, linking this protein to the death receptor apoptosis pathway.34 Thus, downregulation of HIAP1/BIRC3 may contribute to p53-induced apoptosis in response to hypoxia.' [Liu 2006, PMID 16917513]
- Upstream: TRAF2 activates (+) BIRC3 by physical interaction [Blackwell 2009, PMID 18981220]
- Upstream: NFkB activates (+) BIRC3 by transcription regulation [Hong SY 2000, PMID 10751398]
- Downstream: BIRC3 inhibits (-) CASP7 by physical interaction [Roy 1997, PMID 9384571]
- Downstream: BIRC3 inhibits (-) CASP9 by physical interaction [Deveraux 1998, PMID 9545235] [Deveraux QL 1999, PMID 9990849]
- Downstream: BIRC3 inhibits (-) MAP3K14 by ubiquitination [Flygare 2009, PMID 19284370]
- Downstream: BIRC3 activates (+) RIPK1 by ubiquitination [Flygare 2009, PMID 19284370]
- Downstream: BIRC3 inhibits (-) CASP3 by physical interaction [Salvesen GS 2002, PMID 12042762] [Roy 1997, PMID 9384571] [Deveraux QL 1999, PMID 9990849]
- Interacts with: TRAF1 (IP) [PMID 16713569]; TRAF2 (IP) [PMID 16282325, 16713569]; ZMYND10 (Y2H) [PMID 19690564]; DIABLO (Y2H) [PMID 10929712, 17145710]; GSPT1 (IP) [PMID 16713569]